RAX1 (SGD:S000005827)
Organism: Saccharomyces cerevisiae S288C
Type: Gene Ontology causal activity model

Annotated activities:
- RAX1 acts in bipolar cellular bud site selection [genetic interaction: PMID 14980713]
- RAX1 acts in axial cellular bud site selection [mutant phenotype: PMID 29074565]
- RAX1 acts in intracellular protein localization (input NIS1; input cellular bud scar) [mutant phenotype: PMID 25416945]
- RAX1 acts in intracellular protein localization (has end location cellular bud scar; input NBA1) [mutant phenotype: PMID 25416945]
- RAX1 has no recorded molecular function [no data found: GO_REF:0000015]
Other statements:
- RAX1 (located in cellular bud neck) [direct assay: PMID 14980713]
- RAX1 (located in cellular bud scar) [direct assay: PMID 25416945]
- RAX1 (located in fungal-type vacuole) [high throughput direct assay: PMID 26928762]